MNXR149662: R06707

Reaction: tetracenomycin F1 = Decarboxytetracenomycin F1
Not balanced or not checked.
Compounds:
- tetracenomycin F1 (MNXM1371568; chebi:74931), C20H13O7, charge -1, SMILES CC1=C2C(=CC(O)=C1C(=O)[O-])C=C1CC3=C(C(=O)C1=C2O)C(O)=CC(O)=C3
- Decarboxytetracenomycin F1 (MNXM8521; chebi:31458), C19H14O5, charge 0, SMILES CC1=CC(O)=CC2=CC3=C(C(=O)C4=C(C=C(O)C=C4O)C3)C(O)=C12

The same reaction in each source database:
- KEGG R06707: Tetracenomycin F1 <=> Decarboxytetracenomycin F1
- ModelSEED rxn07145 (R06707): Tetracenomycin F1 = Decarboxytetracenomycin F1
